Bacteriochlorophyll biosynthesis in Chlorobaculum parvum (strain DSM 263 / NCIMB 8327) (Chlorobium vibrioforme subsp. thiosulfatophilum)

Class: Porphyrin-containing compound metabolism

Member: Magnesium-chelatase 67 kDa subunit, gene bchD (Cpar_0726), UniProt O50313, EC 6.6.1.1
  protoporphyrin IX + Mg(2+) + ATP + H2O = Mg-protoporphyrin IX + ADP + phosphate + 3 H(+) [RHEA:13961]
Member: Magnesium-chelatase 38 kDa subunit, gene bchI (Cpar_0725), UniProt O50312, EC 6.6.1.1
  protoporphyrin IX + Mg(2+) + ATP + H2O = Mg-protoporphyrin IX + ADP + phosphate + 3 H(+) [RHEA:13961]
  Function: Involved in bacteriochlorophyll biosynthesis; introduces a magnesium ion into protoporphyrin IX to yield Mg-protoporphyrin IX.
